GOLGA2P5 (Homo sapiens): relations recorded in Comparative Toxicogenomics Database
This database curates links between chemicals and genes. Its gene-to-gene pairs are inferred by rule, often only because both genes are linked to the same chemical, so the cited papers may not show a direct effect.

GOLGA2P5 has its expression controlled by INS [PMID 28628672].
GOLGA2P5 is affected by (-)-demecolcine [PMID 23649840]; 3-isobutyl-1-methyl-7H-xanthine [PMID 28628672]; 4,4'-sulfonyldiphenol [PMID 28628672]; Arsenic [PMID 25304211]; CGP 52608 [PMID 28238834]; N,N-diethyl-m-toluamide [PMID 28991164]; Vincristine [PMID 23649840]; bisphenol F [PMID 28628672]; butanal [PMID 26079696]; cannabidiol [PMID 33244087]; dexamethasone [PMID 28628672]; ethyl methanesulfonate [PMID 23649840]; fipronil [PMID 28991164]; indometacin [PMID 28628672]; leflunomide [PMID 28988120]; methyl methanesulfonate [PMID 23649840]; paracetamol [PMID 29067470]; sunitinib [PMID 31533062].
GOLGA2P5 is in a complex with RORA.